RHEA:10276: diphosphoinositol-pentakisphosphate 1-kinase

Enzyme classification: EC 2.7.4.24, diphosphoinositol-pentakisphosphate 1-kinase
Equation: 5-diphospho-1D-myo-inositol 1,2,3,4,6-pentakisphosphate + ATP + H(+) = 1,5-bis(diphospho)-1D-myo-inositol 2,3,4,6-tetrakisphosphate + ADP
Left side:
- 5-diphospho-1D-myo-inositol 1,2,3,4,6-pentakisphosphate [5-diphospho-1D-myo-inositol pentakisphosphate(13−)]: CHEBI:58628; formula C6H6O27P7, charge -13; SMILES O=P([O-])([O-])O[C@H]1[C@@H](OP(=O)([O-])[O-])[C@H](OP(=O)([O-])[O-])[C@@H](OP(=O)([O-])OP(=O)([O-])[O-])[C@H](OP(=O)([O-])[O-])[C@H]1OP(=O)([O-])[O-]
- ATP [ATP(4−)]: CHEBI:30616; formula C10H12N5O13P3, charge -4; SMILES Nc1ncnc2c1ncn2[C@@H]1O[C@H](COP(=O)([O-])OP(=O)([O-])OP(=O)([O-])[O-])[C@@H](O)[C@H]1O
- H(+) [hydron]: CHEBI:15378; formula H, charge 1; SMILES [H+]
Right side:
- 1,5-bis(diphospho)-1D-myo-inositol 2,3,4,6-tetrakisphosphate [1,5-bis(diphospho)-1D-myo-inositol 2,3,4,6-tetrakisphosphate(13−)]: CHEBI:77983; formula C6H7O30P8, charge -13; SMILES O=P([O-])([O-])O[C@@H]1[C@@H](OP(=O)([O-])[O-])[C@H](OP(=O)([O-])OP(=O)([O-])[O-])[C@@H](OP(=O)([O-])[O-])[C@H](OP(=O)([O-])OP(=O)([O-])O)[C@@H]1OP(=O)([O-])[O-]
- ADP [ADP(3−)]: CHEBI:456216; formula C10H12N5O10P2, charge -3; SMILES Nc1ncnc2c1ncn2[C@@H]1O[C@H](COP(=O)([O-])OP(=O)([O-])[O-])[C@@H](O)[C@H]1O
Reaction SMILES (left to right): O=P([O-])([O-])O[C@H]1[C@@H](OP(=O)([O-])[O-])[C@H](OP(=O)([O-])[O-])[C@@H](OP(=O)([O-])OP(=O)([O-])[O-])[C@H](OP(=O)([O-])[O-])[C@H]1OP(=O)([O-])[O-].NC1=NC=NC2=C1N=CN2[C@@H]1O[C@H](COP(=O)([O-])OP(=O)([O-])OP(=O)([O-])[O-])[C@@H](O)[C@H]1O.[H+]>>O=P([O-])([O-])O[C@@H]1[C@@H](OP(=O)([O-])[O-])[C@H](OP(=O)([O-])OP(=O)([O-])[O-])[C@@H](OP(=O)([O-])[O-])[C@H](OP(=O)([O-])OP(=O)([O-])O)[C@@H]1OP(=O)([O-])[O-].NC1=NC=NC2=C1N=CN2[C@@H]1O[C@H](COP(=O)([O-])OP(=O)([O-])[O-])[C@@H](O)[C@H]1O
Status: approved, chemically balanced.
Cross-references: MetaCyc 2.7.4.24-RXN; Reactome R-HSA-1855182.3; KEGG R08964

Enzymes curated in Swiss-Prot (16 proteins, 12 organisms):
- Arabidopsis thaliana (Mouse-ear cress): VIP1, Inositol hexakisphosphate and diphosphoinositol-pentakisphosphate kinase VIP1 (F4J8C6; experimental; PMID:25231822); VIP2, Inositol hexakisphosphate and diphosphoinositol-pentakisphosphate kinase VIP2 (Q84WW3; physiological direction left-to-right; experimental; PMID:25231822)
- Homo sapiens (Human): PPIP5K2, Inositol hexakisphosphate and diphosphoinositol-pentakisphosphate kinase 2 (O43314; physiological direction left-to-right; experimental; PMID:21222653, PMID:22119861, PMID:29590114); PPIP5K1, Inositol hexakisphosphate and diphosphoinositol-pentakisphosphate kinase 1 (Q6PFW1; physiological direction left-to-right; experimental; PMID:17690096, PMID:17702752, PMID:18981179, PMID:21222653)
- Mus musculus (Mouse): Ppip5k1, Inositol hexakisphosphate and diphosphoinositol-pentakisphosphate kinase 1 (A2ARP1; physiological direction left-to-right; by similarity); Ppip5k2, Inositol hexakisphosphate and diphosphoinositol-pentakisphosphate kinase 2 (Q6ZQB6; physiological direction left-to-right; experimental; PMID:17690096)
- Rattus norvegicus (Rat): Ppip5k1, Inositol hexakisphosphate and diphosphoinositol-pentakisphosphate kinase 1 (P0C644; physiological direction left-to-right; experimental; PMID:17702752)
- Saccharomyces cerevisiae (strain ATCC 204508 / S288c) (Baker's yeast): VIP1, Inositol hexakisphosphate and diphosphoinositol-pentakisphosphate kinase (Q06685; physiological direction left-to-right; experimental; PMID:17412958)
- Bos taurus (Bovine): PPIP5K1, Inositol hexakisphosphate and diphosphoinositol-pentakisphosphate kinase 1 (A7Z050; physiological direction left-to-right; by similarity)
- Caenorhabditis elegans: F46F11.1, Inositol hexakisphosphate and diphosphoinositol-pentakisphosphate kinase (P91309; physiological direction left-to-right; by similarity)
- Drosophila melanogaster (Fruit fly): l(1)G0196, Inositol hexakisphosphate and diphosphoinositol-pentakisphosphate kinase (Q9VR59; physiological direction left-to-right; by similarity)
- Pongo abelii (Sumatran orangutan) (Pongo pygmaeus abelii): PPIP5K1, Inositol hexakisphosphate and diphosphoinositol-pentakisphosphate kinase 1 (Q5RDF1; physiological direction left-to-right; by similarity); PPIP5K2, Inositol hexakisphosphate and diphosphoinositol-pentakisphosphate kinase 2 (Q5REW0; physiological direction left-to-right; by similarity)
- Schizosaccharomyces pombe (strain 972 / ATCC 24843) (Fission yeast): asp1, Inositol hexakisphosphate and diphosphoinositol-pentakisphosphate kinase (O74429; physiological direction left-to-right; by similarity)
- Verticillium dahliae (strain VdLs.17 / ATCC MYA-4575 / FGSC 10137) (Verticillium wilt): ASP1, Inositol hexakisphosphate and diphosphoinositol-pentakisphosphate kinase ASP+ (G2XJV9; physiological direction left-to-right; by similarity)
- Xenopus laevis (African clawed frog): ppip5k2, Inositol hexakisphosphate and diphosphoinositol-pentakisphosphate kinase 2 (Q5XHF8; physiological direction left-to-right; by similarity)

Literature: PMID:22119861, PMID:18981179
